Left side:
- a 2'-deoxyribonucleoside 5'-triphosphate [2'-deoxyribonucleoside 5'-triphosphate(4−)]: CHEBI:61560; formula C5H8O12P3R, charge -4; SMILES *[C@H]1C[C@H](O)[C@@H](COP(=O)([O-])OP(=O)([O-])OP(=O)([O-])[O-])O1
- H2O [water]: CHEBI:15377; formula H2O, charge 0; SMILES O
Right side:
- a 2'-deoxyribonucleoside 5'-diphosphate [2'-deoxyribonucleoside 5'-diphosphate(3−)]: CHEBI:73316; formula C5H8O9P2R, charge -3; SMILES *[C@H]1C[C@H](O)[C@@H](COP(=O)([O-])OP(=O)([O-])[O-])O1
- phosphate [hydrogenphosphate]: CHEBI:43474; formula HO4P, charge -2; SMILES O=P([O-])([O-])O
- H(+) [hydron]: CHEBI:15378; formula H, charge 1; SMILES [H+]
Reaction SMILES (left to right): *[C@H]1C[C@H](O)[C@@H](COP(=O)([O-])OP(=O)([O-])OP(=O)([O-])[O-])O1.[H]O[H]>>*[C@H]1C[C@H](O)[C@@H](COP(=O)([O-])OP(=O)([O-])[O-])O1.O=P([O-])([O-])O.[H+]
Status: approved, chemically balanced.

Literature: PMID:15576788

These participants make up RHEA:64916: a 2'-deoxyribonucleoside 5'-triphosphate + H2O = a 2'-deoxyribonucleoside 5'-diphosphate + phosphate + H(+)
Cross-references: MetaCyc NUCLEOSIDE-TRIPHOSPHATASE-RXN; KEGG R02319
Comment: RHEA:64916 part of RHEA:64912
General form of 6 reaction(s):
- dTTP + H2O = dTDP + phosphate + H(+) (RHEA:19013)
- dATP + H2O = dADP + phosphate + H(+) (RHEA:51908)
- 8-oxo-dGTP + H2O = 8-oxo-dGDP + phosphate + H(+) (RHEA:59980)
- dGTP + H2O = dGDP + phosphate + H(+) (RHEA:64936)
- dCTP + H2O = dCDP + phosphate + H(+) (RHEA:64948)
- dUTP + H2O = dUDP + phosphate + H(+) (RHEA:64968)
